# The Triggering Receptor Expressed on Myeloid Cells 2 (TREM2) Family (TC 9.B.420)

Transporter Classification Database family. Class 9: Incompletely Characterized Transport Systems; subclass 9.B: Putative transport proteins. Superfamily: Basigin-TREM2/PIGR Superfamily.

The Triggering Receptor Expressed on Myeloid Cells 2 (TREM2) Family TREM2 forms a receptor signaling complex with TYROBP which mediates signaling and cell activation following ligand binding (Bouchon et al. 2000). It acts as a receptor for amyloid-beta protein 42, a cleavage product of the amyloid-beta precursor protein APP, and mediates its uptake and degradation by microglia (Yeh et al. 2016, Zhao et al. 2018). Binding to amyloid-beta 42 mediates microglial activation, proliferation, migration, apoptosis and expression of pro-inflammatory cytokines, such as IL6R and CCL3, and the anti-inflammatory cytokine ARG1. TREM2 acts as a receptor for lipoprotein particles such as LDL, VLDL, and HDL and for apolipoproteins such as APOA1, APOA2, APOB, APOE, APOE2, APOE3, APOE4, and CLU to enhance their uptake in microglia (Yeh et al. 2016). It also binds phospholipids (preferably anionic lipids) such as phosphatidylserine, phosphatidylglycerol and sphingomyelin (Sudom et al. 2018). It regulates microglial proliferation by acting as an upstream regulator of the Wnt/beta-catenin signaling cascade, and is required for microglial phagocytosis of apoptotic neurons (Kleinberger et al. 2014).

The polymeric immunoglobulin receptor, PIGR, of 764 aas and 2 TMSs, one N-terminal and one at residue 650, near the C-terminus, contains two repeats (residues 31 - 128 and 361 - 455). It mediates selective transcytosis of polymeric IgA and IgM across mucosal epithelial cells. It binds polymeric IgA and IgM at the basolateral surfaces of epithelial cells. The complex is then transported across the cell to be secreted at the apical surface. During this process, a cleavage occurs that separates the extracellular (known as the secretory component) from the transmembrane segment. Through its N-linked glycans, it ensures anchoring of secretory IgA (sIgA) molecules to mucus lining the epithelial surface to neutralize extracellular pathogens (Phalipon et al. 2002). On its own (free form) it may act as a non-specific microbial scavenger to prevent pathogen interactions with epithelial cells (Perrier et al. 2006). The regulatory functions of secretory immunoglobulins (i.e., sIgA) after transport across the membrane by pIgR in Bactrian camel (Camelus bactrianus) lungs (He et al. 2022).